ER Stress, the Unfolded Protein Response and Osteoclastogenesis: A Review
ER Stress, the Unfolded Protein Response and Osteoclastogenesis: A Review. Wangli Huang, et al. Biomolecules. 2023 Jul;13(7):1050. PMC10377020, F1

Endoplasmic reticulum stress and the adaptive UPR signaling pathway. Excessive accumulation of unfolded or misfolded proteins in the ER activates the IRE1α-XBP1, PERK-eIF2α, PERK-NRF2, and ATF6 signaling pathways by binding to BiP, thereby promoting the expression of chaperones, the synthesis of ER and Golgi structural components, and the ERAD pathway to improve protein folding and reduce cellular damage from stress.

Automatic matches of the figure's words to Homo sapiens gene names (unchecked): XBP1, KEAP1, ATF4
